Pathway figure: Novel insights into the impact of the SUMOylation pathway in hematological malignancies (Review)
Paper: Novel insights into the impact of the SUMOylation pathway in hematological malignancies (Review). Ling Wang, et al. Int J Oncol. 2021 Sep;59(3):73. PMC8360622, F1

Caption: SUMO conjugation/deconjugation pathway. Nascent SUMO1-3 precursors are first cleaved by the SUMO isopeptidases, SENPs, to expose the carboxy-terminal Gly-Gly motif. Then, mature SUMO is activated by the heterodimeric E1 activating enzyme SAE1/UBA2, which yields a SUMO/UBA2 high-energy thioester bond in an ATP dependent reaction. SUMO is then transferred to the only E2 conjugating enzyme, Ubc9, forming another thioester bond. The last enzymatic step requires a specific SUMO E3 ligase that facilitates the conjugation of SUMO to a substrate. The target protein can be mono-SUMOylated, multi-SUMOylated and poly-SUMOylated. SUMOylation is a reversible process, and SUMO can be freed by SENPs into a new cycle. SUMO, small ubiquitin-like modifier; SAE1, SUMO1 activating enzyme subunit 1; UBA2, ubiquitin like modifier activating enzyme 2; SENP, sentrin/SUMO-specific protease; Ubc9, ubiquitin conjugating enzyme E2 I; Gly, glycine.
